ZNF768: pathway-derived functional interactions
Reactome functional interaction network. Organism: Homo sapiens.

ZNF768 is acted on by [expression control] EGR1, SP2.